Cerulenin
Mus musculus, Comparative Toxicogenomics Database, MeSH D002569

Cerulenin results in decreased expression of mRNA:
- Cebpa, Fasn, Pparg (PMID 15707987)

Cerulenin results in increased activity of protein:
- Casp3, Casp9 (PMID 20805790)

Cerulenin results in increased expression of mRNA:
- Agrp (PMID 11289036)

Cerulenin results in decreased activity of protein:
- Fasn (PMID 15707987)

Interactions in context:
- A protein affects the susceptibility to Cerulenin (PMID 11289036)
- LEP protein affects the susceptibility to Cerulenin (PMID 11289036)

Effects on cell and tissue processes:
- alpha-Methyltyrosine affects the reaction [Cerulenin affects carnitine O-palmitoyltransferase activity], in Liver (PMID 15044358)
- alpha-Methyltyrosine affects the reaction [Cerulenin affects carnitine O-palmitoyltransferase activity], in Muscle, Skeletal (PMID 15044358)
- Cerulenin affects carnitine O-palmitoyltransferase activity, in Liver (PMID 15044358)
- Cerulenin affects carnitine O-palmitoyltransferase activity, in Muscle, Skeletal (PMID 15044358)
- [Cerulenin co-treated with Sodium Glutamate] results in increased carnitine O-palmitoyltransferase activity, in Muscle, Skeletal (PMID 15044358)
- Cerulenin inhibits the reaction [Sodium Glutamate results in decreased carnitine O-palmitoyltransferase activity], in Liver (PMID 15044358)
- Cerulenin results in decreased carnitine O-palmitoyltransferase activity, in Hepatocytes, Cells, Cultured (PMID 15044358)
- Epinephrine inhibits the reaction [Cerulenin results in decreased carnitine O-palmitoyltransferase activity], in Hepatocytes, Cells, Cultured (PMID 15044358)
- Norepinephrine inhibits the reaction [Cerulenin results in decreased carnitine O-palmitoyltransferase activity], in Hepatocytes, Cells, Cultured (PMID 15044358)
- alpha-Methyltyrosine inhibits the reaction [Cerulenin affects temperature homeostasis] (PMID 15044358)
- Cerulenin affects temperature homeostasis (PMID 15044358)
